Beta-amyloid treatment strategies at various levels of its maturation
Current Status of Drug Targets and Emerging Therapeutic Strategies in the Management of Alzheimer's Disease. Shampa Ghosh, et al. Curr Neuropharmacol. 2020 Sep;18(9):883-903. PMC7569315, F1

Beta-amyloid treatment strategies at various levels of its maturation. The non-amyloidogenic pathway results in the sequential cleavage of transmembrane Amyloid Precursor Protein (APP) by the enzymes α-secretase and γ-secretase resulting in soluble APPα fragment, P83 fragment (proteolytically degraded at later stages) and APP Intracellular Domain fragment (AICD). In amyloidogenic pathway, APP is first processed by β-secretase, releasing soluble APPβ, followed by γ-secretase which cleaves the remaining fragment generating either Aβ1-40 or Aβ1-42, the length of which is determined by the site at which γ-secretase cuts. These Aβ monomers assemble together in series of steps, forming dimers to cytotoxic oligomers, developing into protofibrils and mature fibrils. (A higher resolution / colour version of this figure is available in the electronic copy of the article).
